Pathway: phosphatidylethanolamine biosynthesis
Organism: Francisella tularensis subsp. tularensis (strain WY96-3418)

Class: Phospholipid metabolism

Sub-pathway: phosphatidylethanolamine from CDP-diacylglycerol
Step 2 of 2: Phosphatidylserine decarboxylase proenzyme, gene psd (FTW_1690), UniProt A4IZN0, EC 4.1.1.65
  a 1,2-diacyl-sn-glycero-3-phospho-L-serine + H(+) = a 1,2-diacyl-sn-glycero-3-phosphoethanolamine + CO2 [RHEA:20828]
  Cofactors: pyruvate
  Location: Cell membrane; Peripheral membrane protein
  Function: Catalyzes the formation of phosphatidylethanolamine (PtdEtn) from phosphatidylserine (PtdSer).
  Evidence for the pathway: by sequence model
